# CAV1 (caveolin 1)

Organism: Canis lupus familiaris
Source: PhosphoSitePlus regulatory sites

Modified sites with a known effect (2):
- Y14 phosphorylation: VDSEGHLyTVPIREQ | function: molecular association, regulation | process: cell motility, induced; cell adhesion, induced | note: persistency and directionality, cell spreading, metastasis,  specific ECM-integrin (beta1)  interactions and Y14 phosphorylation are necessary | PMID 27259249
- S80 phosphorylation: AEPEGTHsFDGIWKA | domain Caveolin | function: intracellular localization | note: phosphorylation of this site regulates secretion of caveolin-1 in the pancreatic acinar cells AR42J | PMID 11078729

Protein type: Adaptor/scaffold; Motility/polarity/chemotaxis; Nuclear receptor co-regulator
UniProt: P33724
